Levetiracetam (JAN/USP/INN)
KEGG drug D00709
Also called: Keppra (TN); E keppra (TN)

Properties:
- Formula: C8H14N2O2
- Exact mass: 170.1055
- Mol weight: 170.21

Efficacy:
- Antiepileptic

Diseases:
- Juvenile myoclonic epilepsy

Targets:
- SV2A

Pathways of the targets:
- ECM-receptor interaction (hsa04512)

Class:
- Neuropsychiatric agent
- DG03199  Antiepileptic agent
- DG02038  Piracetam antiepileptic

Products:
- LEVETIRACETAM (A-S Medication Solutions), LEVETIRACETAM (A-S Medication Solutions), LEVETIRACETAM (A-S Medication Solutions), LEVETIRACETAM (A-S Medication Solutions), LEVETIRACETAM (A-S Medication Solutions), LEVETIRACETAM (ACI Healthcare USA), LEVETIRACETAM (APNAR PHARMA LP), LEVETIRACETAM (Actavis Pharma), LEVETIRACETAM (American Health Packaging), LEVETIRACETAM (American Health Packaging), LEVETIRACETAM (American Health Packaging), LEVETIRACETAM (Amneal Pharmaceuticals LLC), LEVETIRACETAM (Amneal Pharmaceuticals LLC), LEVETIRACETAM (Apotex Corp.), LEVETIRACETAM (Armas Pharmaceuticals), LEVETIRACETAM (Ascend Laboratories), LEVETIRACETAM (Athenex Pharmaceutical Division), LEVETIRACETAM (Atlantic Biologicals Corp.), LEVETIRACETAM (Aurobindo Pharma Limited), LEVETIRACETAM (Aurobindo Pharma Limited), LEVETIRACETAM (B. Braun Medical), LEVETIRACETAM (Baxter Healthcare Corporation), LEVETIRACETAM (Bionpharma), LEVETIRACETAM (BluePoint Laboratories), LEVETIRACETAM (BluePoint Laboratories), LEVETIRACETAM (Bryant Ranch Prepack), LEVETIRACETAM (Bryant Ranch Prepack), LEVETIRACETAM (Bryant Ranch Prepack), LEVETIRACETAM (Bryant Ranch Prepack), LEVETIRACETAM (Bryant Ranch Prepack), LEVETIRACETAM (Bryant Ranch Prepack), LEVETIRACETAM (Bryant Ranch Prepack), LEVETIRACETAM (Bryant Ranch Prepack), LEVETIRACETAM (Bryant Ranch Prepack), LEVETIRACETAM (Bryant Ranch Prepack), LEVETIRACETAM (Bryant Ranch Prepack), LEVETIRACETAM (Bryant Ranch Prepack), LEVETIRACETAM (Camber Pharmaceuticals), LEVETIRACETAM (Camber Pharmaceuticals), LEVETIRACETAM (Caplin Steriles Limited), LEVETIRACETAM (Cardinal Health 107), LEVETIRACETAM (Cardinal Health 107), LEVETIRACETAM (Cardinal Health 107), LEVETIRACETAM (Cardinal Health 107), LEVETIRACETAM (Civica), LEVETIRACETAM (Coupler LLC), LEVETIRACETAM (Coupler LLC), LEVETIRACETAM (Coupler LLC), LEVETIRACETAM (Cranbury Pharmaceuticals), LEVETIRACETAM (DIRECT RX), LEVETIRACETAM (Dr. Reddy's Laboratories Limited), LEVETIRACETAM (Dr. Reddy's Laboratories Limited), LEVETIRACETAM (Dr.Reddy's Laboratories), LEVETIRACETAM (Dr.Reddy's Laboratories), LEVETIRACETAM (Eugia US LLC), LEVETIRACETAM (Eugia US LLC), LEVETIRACETAM (Exelan Pharmaceuticals), LEVETIRACETAM (Fresenius Kabi USA), LEVETIRACETAM (Fresenius Kabi USA), LEVETIRACETAM (Gland Pharma Limited), LEVETIRACETAM (Golden State Medical Supply), LEVETIRACETAM (Granules Pharmaceuticals), LEVETIRACETAM (Hikma Pharmaceuticals USA), LEVETIRACETAM (Hikma Pharmaceuticals USA), LEVETIRACETAM (Hisun Pharmaceuticals USA), LEVETIRACETAM (Hospira), LEVETIRACETAM (Hospira), LEVETIRACETAM (Kesin Pharma Corporation), LEVETIRACETAM (Lupin Pharmaceuticals), LEVETIRACETAM (Lupin Pharmaceuticals), LEVETIRACETAM (MAJOR PHARMACEUTICALS), LEVETIRACETAM (Major Pharmaceuticals), LEVETIRACETAM (Major Pharmaceuticals), LEVETIRACETAM (McKesson Corporation dba SKY Packaging), LEVETIRACETAM (Micro Labs Limited), LEVETIRACETAM (Mylan Institutional LLC), LEVETIRACETAM (Mylan Institutional), LEVETIRACETAM (Mylan Pharmaceuticals), LEVETIRACETAM (NCS HealthCare of KY), LEVETIRACETAM (Natco Pharma USA LLC), LEVETIRACETAM (NorthStar Rx LLC), LEVETIRACETAM (NorthStar Rx LLC), LEVETIRACETAM (NorthStar RxLLC), LEVETIRACETAM (Northwind Pharmaceuticals), LEVETIRACETAM (Novadoz Pharmaceuticals LLC), LEVETIRACETAM (Novadoz Pharmaceuticals LLC), LEVETIRACETAM (Novadoz Pharmaceuticals LLC), LEVETIRACETAM (OWP Pharmaceuticals), LEVETIRACETAM (Omnivium Pharmaceuticals LLC), LEVETIRACETAM (PAI Holdings), LEVETIRACETAM (PD-Rx Pharmaceuticals), LEVETIRACETAM (PD-Rx Pharmaceuticals), LEVETIRACETAM (PD-Rx Pharmaceuticals), LEVETIRACETAM (Patrin Pharma), LEVETIRACETAM (Prasco Laboratories), LEVETIRACETAM (Precision Dose), LEVETIRACETAM (Preferred Pharmaceuticals), LEVETIRACETAM (Preferred Pharmaceuticals), LEVETIRACETAM (Preferred Pharmaceuticals), LEVETIRACETAM (Prinston Pharmaceutical), LEVETIRACETAM (Proficient Rx LP), LEVETIRACETAM (Proficient Rx LP), LEVETIRACETAM (Proficient Rx LP), LEVETIRACETAM (QUAGEN PHARMACEUTICALS LLC), LEVETIRACETAM (Quallent Pharmaceuticals Health LLC), LEVETIRACETAM (REMEDYREPACK), LEVETIRACETAM (REMEDYREPACK), LEVETIRACETAM (REMEDYREPACK), LEVETIRACETAM (REMEDYREPACK), LEVETIRACETAM (REMEDYREPACK), LEVETIRACETAM (REMEDYREPACK), LEVETIRACETAM (REMEDYREPACK), LEVETIRACETAM (REMEDYREPACK), LEVETIRACETAM (REMEDYREPACK), LEVETIRACETAM (REMEDYREPACK), LEVETIRACETAM (REMEDYREPACK), LEVETIRACETAM (REMEDYREPACK), LEVETIRACETAM (Redpharm Drug), LEVETIRACETAM (Rising Pharma Holdings), LEVETIRACETAM (Rising Pharma Holdings), LEVETIRACETAM (SOHM), LEVETIRACETAM (Sagent Pharmaceuticals), LEVETIRACETAM (Sagent Pharmaceuticals), LEVETIRACETAM (ScieGen Pharmaceuticals), LEVETIRACETAM (ScieGen Pharmaceuticals), LEVETIRACETAM (Solco Healthcare US), LEVETIRACETAM (Solco Healthcare US), LEVETIRACETAM (Solco Healthcare US), LEVETIRACETAM (Solco healthcare U.S.), LEVETIRACETAM (TAGI Pharma), LEVETIRACETAM (Taro Pharmaceuticals U.S.A.), LEVETIRACETAM (Torrent Pharmaceuticals Limited), LEVETIRACETAM (Westminster Pharmaceuticals), LEVETIRACETAM (XLCare Pharmaceuticals), LEVETIRACETAM ER (Direct_Rx), LEVETIRACETAM IN SODIUM CHLORIDE (Hikma Pharmaceuticals USA), LEVETIRACETAM IN SODIUM CHLORIDE (Nexus Pharmaceuticals LLC), LEVETIRACETAM SOLUTION (Chartwell RX)

Classification:
- Anatomical Therapeutic Chemical (ATC) classification > N NERVOUS SYSTEM > N03 ANTIEPILEPTICS > N03A ANTIEPILEPTICS > N03AX Other antiepileptics > N03AX14 Levetiracetam
- USP drug classification > Anticonvulsants > Anticonvulsants, Other > Levetiracetam
- Therapeutic category of drugs in Japan > 1  Agents affecting nervous system and sensory organs > 11  Agents affecting central nervous system > 113  Antiepileptics > 1139  Others
- Drug groups > Neuropsychiatric agent > DG03199  Antiepileptic agent > DG02038  Piracetam antiepileptic
- Drug classes > Neuropsychiatric agent > DG03199  Antiepileptic agent
- Target-based classification of drugs > Transporters > Major facilitator superfamily > VNT family > SV2A
- New drug approvals in the USA [br08319.html] > New molecular entities and new therapeutic biological products
- New drug approvals in Europe [br08329.html] > European public assessment reports (EPAR) authorised medicine
- New drug approvals in Japan [br08318.html] > Drugs with new active ingredients
- New drug approvals in the USA, Europe and Japan [br08328.html] > Approval dates by FDA, EMA and PMDA

Comment:
- Piracetam derivative
- Same as: C07841
- Therapeutic category: 1139
- ATC code: N03AX14
- Product: D00709<JP/US>

Cross-references:
- CAS: 102767-28-2
- PubChem: 7847774
- PDB-CCD: UKX[PDBj]
- LigandBox: D00709
- NIKKAJI: J523.599E
